1D-myo-inositol 2-Acetamido-2-deoxy-D-glucopyranoside (cpd15962) in ModelSEED biochemistry

formula C14H25NO11, charge 0, mass 383.0

BiGG iacgam

Formed in:
- N-Acetyl-D-glucosamine + Inositol 1-phosphate <=> Phosphate + 1D-myo-inositol 2-Acetamido-2-deoxy-D-glucopyranoside (rxn10801)
Consumed in:
- H2O + 1D-myo-inositol 2-Acetamido-2-deoxy-D-glucopyranoside <=> Acetate + 1D-myo-inositol 2-deoxy-D-glucopyranoside (rxn10807)